Organism: Homo sapiens
Source: CSPA celltype, cell type

Members (273):
ABCA1, ACE, ADAM10, ADAM15, ADCY9, ADGRE2, ADGRE5, ADGRG6, ADGRL2, AGRN, ALCAM, ALPL, AMIGO2, ANGPTL4, ANO6, ANPEP, ANTXR1, APCDD1, APMAP, ASPH, ATG9A, ATP1B1, ATP1B3, ATP6AP1, ATRN, BCAM, BIRC6, BSG, BTN2A1, C1orf159, CACNA2D1, CADM3, CADM4, CCDC80, CD109, CD151, CD200, CD274, CD276, CD38, CD40, CD44, CD46, CD47, CD55, CD58, CD59, CD63, CD82, CDCP1
CDH13, CDH2, CDH6, CDSN, CEMIP2, CLDND1, CLMP, CLPTM1, CNNM4, CNTN3, COL6A2, COL6A3, COL6A6, COLEC12, CPM, CSF1, CSPG4, DAG1, DCBLD1, DCBLD2, DPP4, DSG2, ECE1, EDNRA, EGFR, ELANE, ELFN2, ELOVL4, EMB, EMILIN1, EMP1, EMP3, ENG, ENPEP, ENPP1, ENTREP3, EPHA2, EPHB2, ERBB2, F3, FAM171A1, FAM234A, FAP, FAS, FAT1, FAT4, FBN1, FGFRL1, FN1, GDF15
GGT5, GOLM1, GOLM2, GP5, GPC1, GPR155, GPR39, GREM1, HEG1, HP, HSPG2, ICAM1, ICAM2, ICAM5, IFNAR1, IFNGR1, IGF1R, IGF2R, IL17RA, IL1RAP, IL6ST, IL7R, INSR, ITFG1, ITGA1, ITGA10, ITGA2, ITGA3, ITGA4, ITGA5, ITGAV, ITGB1, ITGB3, ITGB5, KIRREL1, KITLG, KRT1, LAMA3, LAMA4, LAMB1, LAMC1, LAMP1, LAMP2, LGALS3BP, LMAN2, LNPEP, LOX, LRP1, LTBP1, LTBR
M6PR, MFGE8, MICA, MILR1, MME, MPZL1, MRC2, MUC16, MXRA8, NCAM1, NCAM2, NCSTN, NECTIN3, NEGR1, NEO1, NLGN1, NPR3, NPTN, NRCAM, NRP1, NRP2, NT5E, NTNG1, OSMR, PACC1, PCDH7, PCDH9, PCDHGB1, PCDHGB5, PCDHGC3, PEAR1, PIEZO1, PIGT, PLAU, PLAUR, PLOD1, PLOD2, PLOD3, PLTP, PLXNA1, PLXNB2, PLXND1, PON1, PRNP, PROCR, PTGER2, PTGFRN, PTK7, PTPRF, PTPRG
PTPRJ, PTPRM, PTPRQ, PVR, S1PR2, S1PR3, SCARB2, SDK2, SEMA7A, SERINC1, SERPINE2, SIRPA, SLC11A2, SLC12A2, SLC12A6, SLC19A2, SLC1A4, SLC1A5, SLC22A23, SLC22A4, SLC26A2, SLC29A1, SLC2A1, SLC38A1, SLC39A10, SLC39A14, SLC39A6, SLC3A2, SLC43A3, SLC44A2, SLC4A7, SLC6A15, SLC6A8, SLC6A9, SLC7A1, SLC7A2, SLC8A1, SLC9A1, SLC9A7, SORCS2, STT3B, SUSD2, SYPL1, TBXA2R, TEK, TENM2, TENM3, TENM4, TF, TFPI
TFPI2, TFRC, TGFBR2, THBS1, THSD1, THY1, TIMP1, TM2D1, TM9SF3, TMEM132A, TMEM248, TMEM30A, TMEM87A, TMEM9, TNC, TOR1AIP2, TPBG, TRHDE, TSPAN3, TSPAN6, ULBP2, WNT5A, ZNF844

Category: SDM104